ABC-2 type transport system permease protein
KEGG ortholog K25157
Symbol: ecsB

## Functional classification
  KEGG Orthology (KO) > Brite Hierarchies > Protein families: signaling and cellular processes > Transporters
  Transporters > ABC transporters, prokaryotic type > ABC-2 type and other transporters > ABC-2 type transporter

## Genes in model organisms
  Bacillus subtilis subsp. subtilis 168: ecsB

## Cross-references
  COG: COG4473
  TC: 3.A.1.143

## References
  Leskela S et al. Molecular analysis of an operon in Bacillus subtilis encoding a novel ABC transporter with a role in exoprotein production, sporulation and competence. Microbiology (Reading) 142 ( Pt 1):71-77 (1996) PMID:8581172
